Malonyl-CoA biosynthesis in Pectobacterium carotovorum subsp. carotovorum (strain PC1)

Class: Lipid metabolism

Sub-pathway: malonyl-CoA from acetyl-CoA
Step 1 of 1: Acetyl-coenzyme A carboxylase carboxyl transferase subunit alpha, gene accA (PC1_0957), UniProt C6DAJ9, EC 2.1.3.15
  N(6)-carboxybiotinyl-L-lysyl-[protein] + acetyl-CoA = N(6)-biotinyl-L-lysyl-[protein] + malonyl-CoA [RHEA:54728]
  Location: Cytoplasm
  Evidence for the pathway: by sequence model
